Text mining of the figure suggests these Caenorhabditis elegans genes: pink-1, pdr-1, atfs-1, skn-1, dct-1

Caption: Coordination of UPRmt, mitophagy and mitochondrial biogenesis during aging. Proteotoxic and metabolic stress impair mitochondrial homeostasis and induce ATFS-1 nuclearization. In turn, ATFS-1 orchestrates the mitochondrial unfolded protein response (UPRmt), which restores mitochondrial function. Excessive mitochondrial damage causes oxidative stress and initiates a bipartite retrograde response, mediated by SKN-1, to preserve mitochondrial homeostasis. SKN-1 coordinates expression of both mitochondrial biogenesis and mitophagy genes. Mitophagy is stimulated to eliminate entire damaged mitochondria. DCT-1, PINK-1 and PDR-1 act in the same pathway to mediate mitophagy. SKN-1 transcriptionally regulates expression of the DCT-1 mitophagy receptor. Notably, the skn-1 gene is among ATFS-1 transcriptional targets during activation of UPRmt, thus, establishing a complex interplay between UPRmt, mitophagy and mitochondrial biogenesis.
Paper: Interfacing mitochondrial biogenesis and elimination to enhance host pathogen defense and longevity. Konstantinos Palikaras, et al. Worm. 2015 Jul-Sep;4(3):e1071763. PMC4588546, F2
Pathway figure: Coordination of UPRmt, mitophagy and mitochondrial biogenesis during aging
